Candidate Homo sapiens genes, from OCR of the figure and alias matching: IRF3, CEBPD, ATF3, IFNB1, TNF
Candidate Mus musculus genes, from OCR of the figure and alias matching: Irf3, Cebpd, Atf3, Ifnb1, Tnf

Caption: A. Decoding of pathway-specific effector combinations occurs through sequential logic gates that involve pre-transcriptional mechanisms, such as (left top) NFκB and ISGF3 forming a sequential OR gate, allowing sustained responses, (left bottom) IRF3-mediated nucleosome movement for Ccl5, allowing NFκB binding and forming a sequential AND gate, and (right) posttranscriptional mechanisms combining NFκB-induced transcription AND MAPKp38 processing and stabilization of Tnf mRNA.B. Coherent feedforward loops, where one regulator positively controls a target and another positive regulator. Left: NFκB induces transcription of Cebpd, which activates a second wave of response genes controlled by both NFκB and CEPBδ. Here, coherent FFLs combined with AND gates allow duration decoding. Right: Similarly, IRF3-induced Ifnb1 generates a coherent feedforward loop through activation of IFNAR and subsequently ISGF3, which binds similar gene promoters as IRF3.C. Incoherent feedforward loops, where one regulator positively controls a target as well as a negative regulator. Together with combinatorial decoding principles they allow for fold change detection and mediate biphasic responses. Left: NFκB-induced expression of the competing p50:p50 homodimer provides memory of previous NFκB abundances for fold-change detection on NFκB target genes such as Il8. Right: NFκB-induced transcription of Atf3, which in turn represses NFκB target genes. This results in the diminishing of the second phase of response gene expression when NFκB activity is high.Corner arrow indicates active transcription.
Paper: Stimulus-specific responses in innate immunity: Multilayered regulatory circuits. Stefanie Luecke, et al. Immunity. ;54(9):1915-1932. PMC8452151, F4
Pathway figure: Mechanisms that decode combinatorial and temporal codes of pathway activity to achieve stimulus-specific responses
